Phospholipid metabolism in Streptococcus thermophilus (strain ATCC BAA-250 / LMG 18311)

Class: Lipid metabolism

Member: Phosphate acyltransferase, gene plsX (stu0028), UniProt Q5M6K0, EC 2.3.1.274
  a fatty acyl-[ACP] + phosphate = an acyl phosphate + holo-[ACP] [RHEA:42292]
  Location: Cytoplasm
  Evidence for the pathway: by sequence model
Member: Glycerol-3-phosphate acyltransferase, gene plsY (stu0587), UniProt Q5M5A4, EC 2.3.1.275
  an acyl phosphate + sn-glycerol 3-phosphate = a 1-acyl-sn-glycero-3-phosphate + phosphate [RHEA:34075]
  Location: Cell membrane; Multi-pass membrane protein
  Function: Catalyzes the transfer of an acyl group from acyl-phosphate (acyl-PO(4)) to glycerol-3-phosphate (G3P) to form lysophosphatidic acid (LPA). This enzyme utilizes acyl-phosphate as fatty acyl donor, but not acyl-CoA or acyl-ACP.
  Evidence for the pathway: by sequence model
